Organism: Homo sapiens

Causal relations, from stimulus to outcome:
1. MEN1 (Menin) up-regulates Proliferation (phenotype) (indirect).
  Evidence (PMID 16415155; Mus musculus): We also found that menin is important for the proliferation of MLL oncoprotein-transformed myeloid cells, pointing to a paradoxically oncogenic role for the tumor suppressor menin in proliferation of transformed myeloid cells.
2. MEN1 up-regulates the activity of MLL Fusion (fusion protein) by binding.
  Evidence (PMID 16239140; Mus musculus, myeloid progenitor cell): We demonstrate here that oncogenic MLL fusion proteins retain an ability to stably associate with menin through a high-affinity, amino-terminal, conserved binding motif and that this interaction is required for the initiation of MLL-mediated leukemogenesis.These results demonstrate that a human oncoprotein is critically dependent on direct physical interaction with a tumor suppressor protein for its oncogenic activity.
3. NPM1 (Nucleophosmin) represses the expression of HOXA9 [nuclear factor] by transcriptional regulation.
  Evidence (PMID 30205049; Homo sapiens): In AML cells, NPM1 mutations result in abnormal cytoplasmic localization of the mutant protein (NPM1c); however, it is unknown whether NPM1c is required to maintain the leukemic state. Here, we show that loss of NPM1c from the cytoplasm, either through nuclear relocalization or targeted degradation, results in immediate downregulation of homeobox (HOX) genes followed by differentiation.
4. NPM1 up-regulates the activity of CDKN2A by binding.
  Evidence (PMID 16199867; Mus musculus): The Arf-NPM interaction seems to be critical in regulating the stability of both proteins. Arf, in fact, induces polyubiquitination and degradation of NPM and inhibits its effects on ribogenesis (18). NPM, instead, protects Arf from degradation and, surprisingly, antagonizes its ability to inhibit cell division
5. PTEN (Phosphatidylinositol 3,4,5-trisphosphate 3-phosphatase and dual-specificity protein phosphatase PTEN) up-regulates the activity of PTEN by dephosphorylation at Thr382 (DHYRYSDtTDSDPEN), Ser380 (EPDHYRYsDTTDSDP), Thr383 (HYRYSDTtDSDPENE).
  Evidence (PMID 22413754; Homo sapiens): Overall, our results suggest that PTEN autodephosphorylation may be a critical event in this process; thus a major protein substrate for PTEN may be PTEN itself. Various studies have demonstrated that PTEN is itself a phosphoprotein, and that the major sites of phosphorylation are found in an acidic stretch (DHYRYSDTTDSDPENE) near the C-terminus [1]. This prompted us to consider whether PTEN may autodephosphorylate these sites
6. PTEN down-regulates the activity of BCR-ABL (fusion protein) by dephosphorylation.
  Evidence (PMID 31374292; Homo sapiens, chronic myeloid leukemia cell): PTEN targets the protein phosphatase activity of BCR-ABL. PTEN has the same function as PTP1B, which can regulate BCR-ABL dephosphorylation [13]. However, whether PTEN can mediate BCR-ABL dephosphorylation remains unknown. We found that under-expression of PTEN significantly upregulated phosphorylation level of BCR-ABL. In order to verify the mechanisms, co-IP assays were applied, demonstrating the ways in which PTEN and BCR-ABL interact with each other.
7. PTEN down-regulates STAT5A [nuclear factor] by dephosphorylation.
  Evidence (PMID 20596030; Homo sapiens): The forced expression of pten in the eol-1r cells dephosphorylated akt, erk and stat5 /eol-1r cells showed epigenetic silencing of the phosphatase and tensin homolog deleted on chromosome ten (pten) gene. Exposure of eol-1r cells to imatinib failed to dephosphorylate akt, erk and stat5, although pdgfr? Was effectively inactivated. The forced expression of pten negatively regulated these signal pathways and sensitized eol-1r cells to imatinib.
8. AML1-ETO (fusion protein) increases the expression of KIT [receptor] by transcriptional regulation (indirect).
  Evidence (PMID 29236325; Homo sapiens): We report here that AML1/ETO transactivates c-KIT expression through directly binding to and mediating the long-range interaction between the promoter and intronic enhancer regions of c-KIT.
9. AML1-ETO (fusion protein) down-regulates the activity of CEBPA [nuclear factor] by binding.
  Evidence (PMID 11283671; Homo sapiens, leukemia cell): Here we show that AML1–ETO blocks C/EBPα –dependent activation of its own promoter and thereby inhibits autoregulation.
  Evidence (PMID 11283671; Homo sapiens, U-937 cell): AML1–ETO inhibits CEBPA autoregulation in myeloid cells.[…]It was also demonstrated that AML1–ETO and C/EBPα physically interact in vivo.
10. AML1-ETO (fusion protein) up-regulates the activity of AP1 (complex) [nuclear factor] by binding.
  Evidence (PMID 10208431; Homo sapiens, Kasumi-1 cell): The AML1/ETO fusion protein is essential to the development of t(8;21) acute myeloid leukemia (AML) and is well recognized for its dominant-negative effect on the coexisting wild-type protein AML1. On physical interaction, AML1/ETO can form a complex with wild-type AML1 on chromatin, and the runt homology domain of both proteins are responsible for their interactions. More importantly, the relative binding signals of AML1 and AML1/ETO on chromatin determine which genes are repressed or activated by AML1/ETO. Further analysis of coregulators indicates that AML1/ETO transactivates gene expression through recruiting AP-1 to the AML1/ETO-AML1 complex. AML1/ETO transactivates gene expression through recruiting AP-1 to the AML1/ETO-AML1 complex
11. AML1-ETO (fusion protein) represses the expression of JAK2 by transcriptional regulation (indirect).
  Evidence (PMID 22740448; Mus musculus, leukemia cell): Chromosome translocation 8q22;21q22 [t(8;21)] is commonly associated with acute myeloid leukemia (AML), and the resulting AML1-ETO fusion proteins are involved in the pathogenesis of AML. To identify novel molecular and therapeutic targets, we performed combined gene expression microarray and promoter occupancy (ChIP-chip) profiling using Lin(-)/Sca1(-)/cKit(+) cells, the major leukemia cell population, from an AML mouse model induced by AML1-ETO9a (AE9a).CD45, a protein tyrosine phosphatase and a negative regulator of cytokine/growth factor receptor and JAK/STAT signaling, is among those targets. Its expression is substantially down-regulated in leukemia cells. Consequently, JAK/STAT signaling is enhanced.
12. AML1-ETO (fusion protein) down-regulates CDKN2A by transcriptional regulation.
  Evidence (PMID 12091906; Homo sapiens): We have identified the p14(ARF) tumor suppressor, a mediator of the p53 oncogene checkpoint, as a direct transcriptional target of AML1 ETO.
13. NUP98 Fusion (fusion protein) increases the expression of CDK6 by transcriptional regulation (indirect).
  Evidence (PMID 32344427; Homo sapiens): NUP98-fusion proteins directly regulate leukemia-associated gene expression programs in AML. CDK6 expression is under direct transcriptional control of NUP98-fusions and NUP98-fusion AML is particularly sensitive to CDK6 inhibition.
14. PML-RARalpha (fusion protein) up-regulates the activity of AP1 (complex) [nuclear factor] (indirect).
  Evidence (PMID 8415704; Homo sapiens, MCF-7 cell): PML-RAR alpha chimera cooperates with c-Jun and, strikingly, with c-Fos to stimulate the transcription of both synthetic and natural reporter genes containing an AP-1 site
15. PML-RARalpha (fusion protein) up-regulates Proliferation (phenotype) (indirect).
  Evidence (PMID 8394219; Homo sapiens, U-937 cell): We expressed the PML-RARa protein in U937 myeloid precursor cells and showed that they lost the capacity to differentiate under the action of different stimuli (vitamin Ds and transforming growth factor pl), acquired enhanced sensitivity to retinoic acid, and exhibited a higher growth rate consequent to diminished apoptotic cell death.
16. PML-RARalpha (fusion protein) represses the expression of CEBPA [nuclear factor] by transcriptional regulation (indirect).
  Evidence (PMID 19797526; Homo sapiens): We therefore conclude that PML-RARα–mediated repression of C/EBPα is driven through a DNA methylation pathway. In accordance with this finding, a recent study in human APL samples described increased C/EBPα promoter methylation, consistent with the ability of PML-RARα to recruit corepressor complexes. Moreover, the PML-RARα effect on C/EBPα repression does not seem to be mediated via direct binding.
17. PML-RARalpha (fusion protein) up-regulates the activity of CCNA1.
  Evidence (PMID 11090075; Homo sapiens): We show that the ectopic expression of PML-RARα is sufficient to elevate levels of cyclin A1 in U937 myeloid leukemia cells and cyclin A1 is negatively regulated by the RARα pathway.
18. CBFbeta-MYH11 (fusion protein) represses the expression of TP53 [nuclear factor] by transcriptional regulation (indirect).
  Evidence (PMID 9834241; Mus musculus): CBFbeta-SMMHC, Expressed in M4eo Acute Myeloid Leukemia, Reduces p53 Induction and Slows Apoptosis in Hematopoietic Cells Exposed to DNA-damaging Agents Reduced p53 induction may be caused in part by direct inhibition of p53 gene transcription, because p53 mRNA levels were reduced by CBFβ-SMMHC. Attenuated p53 induction and slowed apoptosis may contribute to leukemogenesis by CBFβ-SMMHC.
19. CBFbeta-MYH11 (fusion protein) down-regulates the activity of RUNX1 [nuclear factor] by binding.
  Evidence (PMID 29958106; Homo sapiens): The genes encoding CBFβ and RUNX1 are frequent targets of mutations in hematologic malignancies. The chromosome inversion inv(16)(p13;q22), found in 8% of acute myeloid leukemia (AML) cases, fuses the CBFB and MYH11 genes to produce the leukemic oncoprotein CBFβ-SMMHC. This fusion protein has higher affinity and altered stoichiometry for RUNX1 relative to the native CBFβ (Cao et al., 1997; Lukasik et al., 2002). During development, CBFβ-SMMHC expression blocks definitive hematopoiesis and embryos die at mid-gestation (Castilla et al., 1996), a similar phenotype to that of Runx1- and Cbfb-knock out embryos (Wang et al., 1996a; Wang et al., 1996b), indicating that CBFβ-SMMHC has a dominant negative effect on RUNX function.
20. CBFbeta-MYH11 (fusion protein) down-regulates the activity of TP53 [nuclear factor] by binding.
  Evidence (PMID 26387755; Mus musculus, 32D cell): Here, we show that p53 activity is inhibited in inv(16)+ AML LSCs via interactions with the CBFβ-SMMHC (CM) fusion protein and histone deacetylase 8 (HDAC8).Altogether, these results indicate that CM fusion protein binds to p53 and impairs acetylation and activation of p53.
21. KIT (Mast/stem cell growth factor receptor Kit) [receptor] up-regulates the activity of PI3K (complex) by phosphorylation.
  Evidence (PMID 15526160; Homo sapiens, mast cell): Activation of PI3-kinase by c-Kit has been linked to mitogenesis, differentiation, survival, adhesion, secretion and actin cytoskeletal reorganization. In c-Kit, Y721 has been found to directly interact with PI3-kinase
22. JAK2 (Tyrosine-protein kinase JAK2) up-regulates the activity of STAT5A [nuclear factor] by phosphorylation.
  Evidence (PMID 9575217; Homo sapiens, macrophage): Jak2 kinase induces tyrosine phosphorylation, dimerization, nuclear translocation, and dna binding of a concomitantly expressed stat5 protein
23. JAK2 up-regulates the activity of JAK2 by phosphorylation at Tyr813 (NSLFTPDyELLTEND), Tyr637 (KFGSLDTyLKKNKNC), Tyr221 (IRAKIQDyHILTRKR), Tyr201 (DQTPLAIyNSISYKT), Tyr972 (EYLGTKRyIHRDLAT), Tyr1007 (VLPQDKEyYKVKEPG).
  Evidence (PMID 15121872; Homo sapiens, HEK-293 cell; 16705160:The effect of Ser523 on Jak2 function was independent of Tyr570-mediated inhibition.): Tyrosine 813 is a site of jak2 autophosphorylation critical for activation of jak2 by sh2-b betawe show that phosphorylation of tyrosine 813 is required for the sh2 domain-containing adapter protein sh2-b beta to bind jak2 and to enhance the activity of jak2 and stat5b.
  Evidence (PMID 19364823; Homo sapiens, HEK-293 cell; 16705160:The effect of Ser523 on Jak2 function was independent of Tyr570-mediated inhibition.): Analysis of in vitro autophosphorylated jak2while cytokine receptor stimulation mediates the phosphorylation of both tyr317 and tyr637, these residues oppositely regulate jak2-dependent signaling: the mutation of tyr317 enhances jak2 function, suggesting a role for the phosphorylation of tyr317 in the inhibition of jak2. Conversely, mutation of tyr637 reduces jak2 signaling, suggesting a role for the phosphorylation of this residue in the activation of jak2.
  Evidence (PMID 15143187; Homo sapiens, HEK-293 cell): JAK2 is autophosphorylated on tyrosines 221 and 1007. tyrosines 221 and 570 in JAK2 may serve as regulatory sites in JAK2, with phosphorylation of tyrosine 221 increasing kinase activity and phosphorylation of tyrosine 570 decreasing kinase activity
  Evidence (PMID 17027227; Chlorocebus aethiops, COS-7 cell): Site of Jak2 tyrosine autophosphorylation; namely, tyrosine 201. Jak2 tyrosine residue 201 was the principal mediator of SHP-2 binding as conversion of this tyrosine residue to phenylalanine abolished this interaction
  Evidence (PMID 20304997; Homo sapiens, HEK-293 cell): Tyrosines 868, 966, and 972 in the kinase domain of jak2 are autophosphorylated and required for maximal jak2 kinase activity
  Evidence (PMID 9111318; in vitro): Multiple autophosphorylation sites on Jak2, including Y1007 and Y1008. Activation of Jak2 catalytic activity requires phosphorylation of Y1007 in the kinase activation loop.
24. JAK2 acts, with unknown effect, on JAK2 by phosphorylation at Tyr1007 (VLPQDKEyYKVKEPG).
  Evidence (PMID 9111318; in vitro): Within the Jak2 kinase domain, there is a region that has considerable sequence homology to the regulatory region of the insulin receptor and contains two tyrosines, Y1007 and Y1008, that are potential regulatory sites. Y1007 and Y1008 are sites of trans- or autophosphorylation in vivo and in in vitro kinase reactions. Mutation of Y1007, or both Y1007 and Y1008, to phenylalanine essentially eliminated kinase activity, whereas mutation of Y1008 to phenylalanine had no detectable effect on kinase activity
25. JAK2 up-regulates JAK2 by phosphorylation at Tyr221 (IRAKIQDyHILTRKR), Tyr966 (QICKGMEyLGTKRYI), Tyr868 (GSVEMCRyDPLQDNT).
  Evidence (PMID 15143187; Homo sapiens, HEK-293 cell): Autophosphorylation of jak2 on tyrosines 221 and 570 regulates its activity with phosphorylation of tyrosine 221 increasing kinase activity
  Evidence (PMID 20304997; Homo sapiens, HEK-293 cell): Tyrosines 868, 966, and 972 in the kinase domain of jak2 are autophosphorylated and required for maximal jak2 kinase activity
26. JAK2 down-regulates the activity of JAK2 by phosphorylation at Tyr570 (VRREVGDyGQLHETE), Ser523 (GVSDVPTsPTLQRPT).
  Evidence (PMID 15143187; Homo sapiens, HEK-293 cell): JAK2 is autophosphorylated on tyrosines 221 and 1007. tyrosines 221 and 570 in JAK2 may serve as regulatory sites in JAK2, with phosphorylation of tyrosine 221 increasing kinase activity and phosphorylation of tyrosine 570 decreasing kinase activity
  Evidence (PMID 21841788; Homo sapiens): The jak2 jh2 domain functions as a negative regulator and is presumed to be a catalytically inactive pseudokinase, but the mechanism(s) for its inhibition of jak2 remains unknown. Here we show that jh2 is a dual-specificity protein kinase that phosphorylates two negative regulatory sites in jak2: ser523 and tyr570.
27. JAK2 down-regulates JAK2 by phosphorylation at Tyr317 (TEQDLQLyCDFPNII).
  Evidence (PMID 19364823; Homo sapiens, HEK-293 cell; 16705160:the phosphorylation of Jak2 on Ser523 inhibits Jak2 activity and represents a novel mechanism for the regulation of Jak2-dependent cytokine signaling.): Analysis of in vitro autophosphorylated jak2while cytokine receptor stimulation mediates the phosphorylation of both tyr317 and tyr637, these residues oppositely regulate jak2-dependent signaling: the mutation of tyr317 enhances jak2 function, suggesting a role for the phosphorylation of tyr317 in the inhibition of jak2. Conversely, mutation of tyr637 reduces jak2 signaling, suggesting a role for the phosphorylation of this residue in the activation of jak2.
28. JAK2 up-regulates STAT5A [nuclear factor] by phosphorylation at Tyr694 (LAKAVDGyVKPQIKQ).
  Evidence (PMID 9575217; Saccharomyces cerevisiae): Our mutational analysis suggests that the Stat5 SH2 domain is essential for the interaction with Jak2 and that the kinase domain of Jak2 is sufficient for Jak2-Stat5 interaction. Therefore, the Jak kinase domain may be all that is needed to cause Stat phosphorylation in situations where receptor docking is dispensable. [...] Most obviously, mutation of Tyr694 (Stat5a) or Tyr699 (Stat5b) to phenylalanine abolishes phosphorylation
29. CCNA1 (Cyclin-A1) represses the expression of WT1 [nuclear factor] by transcriptional regulation (indirect).
  Evidence (PMID 19082485; Homo sapiens): This study identified WT1 as a repressed target of cyclin A1 and suggests that the suppression of WT1 in cyclin A1-overexpressing leukemias might play a role in the growth and suppression of apoptosis in these leukemic cells.
30. CDK6 (Cyclin-dependent kinase 6) up-regulates the activity of RUNX1 [nuclear factor] by phosphorylation at Ser276 (VHPATPIsPGRASGM).
  Evidence (PMID 21059642; Homo sapiens; The effect has been demonstrated using Q01196-8): Phosphorylation of runx1 on ser-303 by cdks leads its ubiquitin-mediated degradation during g2/m (19). We developed additional evidence that cdks phosphorylate ser-303 and found that ser-48 and ser-424 are also substrates of cdk1/cyclin b and cdk6/cyclin d3. Moreover, we demonstrated that phosphorylation of ser-48, ser-303, and ser-424 strengthens the ability of runx1 to activate transcription and to stimulate proliferation of the ba/f3 hematopoietic cell line (20).
31. CDKN2A (Tumor suppressor ARF) stabilizes TP53 [nuclear factor] (indirect).
  Evidence (PMID 12091906; Homo sapiens): P14/p19 ARF functions by antagonizing MDM2 and thereby stabilizing p53 (refs. 17,18). Thus, loss of p14/p19ARF impairs p53-mediated growth arrest and/or apoptosis in response to activated oncogenes
32. MLL Fusion (fusion protein) represses the expression of RUNX1 [nuclear factor] by transcriptional regulation (indirect).
  Evidence (PMID 24449215; Homo sapiens): However, the functional consequence of MLL fusions on RUNX1/CBFβ activity has not been fully understood. In this report, we show that MLL fusion proteins and the N-terminal MLL portion of MLL fusions downregulate RUNX1 and CBFβ protein expression via the MLL CXXC domain and flanking regions.
33. MLL Fusion (fusion protein) increases the expression of MECOM [nuclear factor] by methylation.
  Evidence (PMID 22553314; Mus musculus, leukemia cell): We hypothesize, based on our ChIP data, that MLL-AF9 up-regulates EVI1 transcription via H3K79 methylation, which is known to be a major gene regulatory mechanism used by some MLL-fusion proteins in leukemia.
34. MLL Fusion (fusion protein) up-regulates the activity of DOT1L by binding.
  Evidence (PMID 18977325; Homo sapiens, pre-B-lymphocyte): Recent studies have identified association of multiple MLL-fusion partners including AF4, AF9, and AF10 with DOT1L, a histone H3K79 methyltransferase.This leads to a model where MLL-AF4 recruits DOT1L to MLL target genes, and promotes methylation of H3K79 at loci with existing H3K4 methylation (i.e., by wildtype MLL or other H3K4 methyltransferases) thus stimulating transcriptional elongation of genes that are normally primed but not fully transcribed.
35. BCR-ABL (fusion protein) up-regulates the activity of JAK2 by phosphorylation at Tyr1007 (VLPQDKEyYKVKEPG).
  Evidence (PMID 11593427; Mus musculus): In this report, we show that Bcr–Abl forms a complex with Jak2, and induces tyrosine phosphorylation of Jak2; full phosphorylation requires the SH2 domain of Bcr–Abl. We found that Y1007 of Jak2 was phosphorylated in Bcr–Abl positive cells; phosphorylation of Jak2 Y1007 is known to be required for Jak2 kinase activation.
36. BCR-ABL (fusion protein) up-regulates the activity of NRAS (indirect).
  Evidence (PMID 8402896; Chlorocebus aethiops): BCR-ABL-induced oncogenesis is mediated by direct interaction with the SH2 domain of the GRB-2 adaptor protein. Mutation of Y177 to phenylalanine (Y177F) abolishes GRB-2 binding and abrogates BCR-ABL-induced Ras activation.
37. BCR-ABL (fusion protein) up-regulates CTNNB1 by phosphorylation at Tyr654 (RNEGVATyAAAVLFR).
  Evidence (PMID 17318191; Homo sapiens, leukemia cell): Bcr-abl stabilizes beta-catenin in chronic myeloid leukemia through its tyrosine phosphorylationthe notion that y86 and y654 are located respectively within the n_ and c_terminal transcriptional domains of __catenin suggests that one or both residues might regulate the transactivating function of __catenin. In this regard, phosphorylation of y654 was reported to strengthen __catenin association with the basal transcription factor tata_binding protein (tbp)
38. TP53 (Cellular tumor antigen p53) [nuclear factor] up-regulates Apoptosis (phenotype) (indirect).
  Evidence (PMID 24212651; Homo sapiens): P53 is a nuclear transcription factor with a pro-apoptotic function
39. HOXA9 (Homeobox protein Hox-A9) [nuclear factor] down-regulates Differentiation (phenotype) (indirect).
  Evidence (PMID 14701735; Homo sapiens, hematopoietic stem cell): Here we demonstrate that MLL-ENL immortalizes cells mainly through inducing a reversible block on myeloid differentiation that is dependent on upregulation of Hoxa9 and Meis1 and that enforced expression of these two genes is sufficient to substitute for MLL-ENL function.
40. STAT5A (Signal transducer and activator of transcription 5A) [nuclear factor] up-regulates Proliferation (phenotype) (indirect).
  Evidence (PMID 20535135; Homo sapiens, mast cell): Specifically, SCF-induced activation of JAK2 in human mast cells has been shown to activate STAT5 and STAT6. STAT5 contributes to mast cell homeostasis, by mediating proliferation, survival, and mediator release.
  Evidence (PMID 15353555; Homo sapiens, culture condition:CD34+ cell): Here we report that a persistent activation of STAT5A in human CD34+ cells results in enhanced self-renewal. STAT5A drives the expression of a number of proto-oncogenes and cytokines in human CD34+ cells, as well as a number of erythroid-specific genes, favoring erythroid over myeloid differentiation and providing a long-term proliferative advantage for erythroid progenitors.
  Evidence (PMID 10072077; Homo sapiens): Here, we demonstrate that, while lymphoid development is normal, Stat5a/b mutant peripheral T cells are profoundly deficient in proliferation and fail to undergo cell cycle progression or to express genes controlling cell cycle progression
41. STAT5A [nuclear factor] up-regulates the quantity of DNMT3A by transcriptional regulation.
  Evidence (PMID 26059451; Homo sapiens): … these data suggest that STAT5A positively regulates levels of DNMT3A, resulting in inactivation of tumor suppressor genes by epigenetic mechanisms in AML cells
42. STAT5A [nuclear factor] down-regulates Apoptosis (phenotype) (indirect).
  Evidence (PMID 14530308; Homo sapiens, lymphoid cell): Specific inhibition of Stat5a/b promotes apoptosis of IL-2-responsive primary and tumor-derived lymphoid cells
43. CEBPA (CCAAT/enhancer-binding protein alpha) [nuclear factor] up-regulates the quantity of CEBPA [nuclear factor] by transcriptional regulation.
  Evidence (PMID 11283671; Homo sapiens, myeloid leukemia cell): Here, we demonstrate that C/EBPα indeed activates its promoter in transient transfection assays in myeloid cells.
44. CEBPA [nuclear factor] up-regulates Differentiation (phenotype) (indirect).
  Evidence (PMID 16319681; Homo sapiens, myeloid progenitor cell): The transcription factor C/EBPalpha controls differentiation and proliferation in normal granulopoiesis in a stage-specific manner. Loss of C/EBPalpha function in myeloid cells in vitro and in vivo leads to a block to myeloid differentiation similar to that which is observed in malignant cells from patients with acute myeloid leukemia. The finding of C/EBPalpha alterations in subgroups of acute myeloid leukemia patients suggests a direct link between critically decreased C/EBPalpha function and the development of the disorder.
45. RUNX1 (Runt-related transcription factor 1) [nuclear factor] up-regulates Differentiation (phenotype) (indirect).
  Evidence (PMID 19334039; Homo sapiens): AML1/RUNX1 mutants play a central role in the pathogenesis of MDS/AML. Both AML1 mutants are initiating factors for MDS-genesis by inhibiting differentiation of hematopoietic stem cells, and Ni-type mutant requires acquisition of proliferation ability.
46. AP1 (complex: FOS, JUN) [nuclear factor] up-regulates Proliferation (phenotype) (indirect).
  Evidence (PMID 9878062; Homo sapiens): AP‐1 proteins, including c‐Fos and c‐Jun, are prominent nuclear targets of growth factor induced signaling, making AP‐1 a candidate nuclear effector of growth factor induced proliferation.
47. NRAS (GTPase NRas) up-regulates the activity of PI3K (complex) by binding.
  Evidence (PMID 21779497; Homo sapiens): Grb2 binds and activates sos, which then activates ras, and this activates p110 independently of p85./it was also described that ras interacts with pi3k in a direct manner./lysine residue 227 is essential for the interaction of ras with pi3k
48. CTNNB1 (Catenin beta-1) up-regulates Proliferation (phenotype) (indirect).
  Evidence (PMID 18697834; Homo sapiens): we showed that β-catenin, a key component of the canonical Wnt-signalling cascade, is present in quiescent satellite cells in the inactive form, but subsequently becomes activated following satellite-cell activation. This observation suggests that the proliferation initiated by the Wnt-signalling cascade does not have to rely on transcription of β-catenin, but rather on activation of this protein, which is already present within the quiescent satellite cells.
49. DOT1L (Histone-lysine N-methyltransferase, H3 lysine-79 specific) increases the expression of HOXA9 [nuclear factor] by transcriptional regulation (indirect).
  Evidence (PMID 20854876; Homo sapiens): Inhibition of EAP components pTEFb and Dot1l show that both contribute significantly to activation of Hoxa9 and Meis1 expression. EAP is dynamically associated with the Hoxa9 and Meis1 loci in hematopoietic cells and rapidly dissociates during induction of differentiation. In the presence of MLL fusion proteins, its dissociation is prevented.
50. DNMT3A (DNA (cytosine-5)-methyltransferase 3A) represses the expression of HOXA9 [nuclear factor] by transcriptional regulation (indirect).
  Evidence (PMID 24280869; Homo sapiens): HOXA9 is significantly upregulated in both categories of DNMT3A modifications and this has been associated with poor prognosis in AML before (Figure 3d). In fact, almost the entire HOXA and HOXB cluster were significantly upregulated in AML samples with either epimutation or mutation in DNMT3A.
51. DNMT3A up-regulates Differentiation (phenotype) (indirect).
  Evidence (PMID 27639498; Homo sapiens): The DNA methyltransferase 3 genes (DNMT3A and DNMT3B) encode methyltransferases that catalyze the addition of a methyl group to the cytosine residue of CpG dinucleotide; therefore they play an essential role in DNA methylation and gene silencing regulatory processes. DNMT3A function is involved in hematopoietic stem cells (HSCs) renewal and myeloid differentiation.
52. DNMT3A represses the expression of CDKN2A by transcriptional regulation (indirect).
  Evidence (PMID 26350239; Homo sapiens): Quantitative real-time PCR (qPCR) was used to investigate the effect of DNMT3A on p18INK4C expression, along with the other INK4 members, including p15INK4B, p16INK4A and p19INK4D. The results showed that the depletion of DNMT3A increased the transcriptional levels of the four members of the INK4 family
53. PI3K (complex: PIK3R1, PIK3CA) up-regulates Proliferation (phenotype) (indirect).
  Evidence (PMID 19436055; Homo sapiens, monocyte, skeletal muscle): Low pM concentrations of GM-CSF mediate βc Ser585 phosphorylation, leading to 14-3-3 binding, PI-3 kinase activation, and hemopoietic cell survival, whereas at concentrations of 10 pM or more, GM-CSF mediates βc Tyr577 phosphorylation, Shc recruitment, and PI-3 kinase activation, thereby promoting both survival and proliferation.
54. WT1 (Wilms tumor protein) [nuclear factor] down-regulates Proliferation (phenotype) (indirect).
  Evidence (PMID 25601757; Homo sapiens, HL-60 cell): Cell proliferation was stimulated by the knockdown of either TET2 or WT1 gene in KG-1 cells, but not additively by the co-depletion of both genes. Collectively, these results suggest that TET2 and WT1 function in the same pathway to inhibit leukemia cell proliferation and colony formation.
55. WT1 [nuclear factor] increases the expression of DNMT3A by transcriptional regulation.
  Evidence (PMID 23042785; Homo sapiens): Here, we show that Wilms' tumour 1 (WT1), a developmental master regulator that can also act as a tumour suppressor or oncoprotein, transcriptionally regulates the de novo DNA methyltransferase 3A (DNMT3A) and that cellular WT1 levels can influence DNA methylation of gene promoters genome-wide. we demonstrate that depletion of WT1 by short-interfering RNAs leads to reduced DNMT3A in Wilms' tumour cells and human embryonal kidney-derived cell lines. Chromatin immunoprecipitation assays demonstrate WT1 recruitment to the DNMT3A promoter region and reporter assays confirm that WT1 directly transactivates DNMT3A expression.
56. MECOM (Histone-lysine N-methyltransferase MECOM) [nuclear factor] down-regulates the activity of RUNX1 [nuclear factor] by binding.
  Evidence (PMID 17575132; Mus musculus): The results that we present here support this model and show that EVI1 interacts with and inhibits RUNX1. As for GATA1, EVI1 seems to repress RUNX1 function by interacting specifically with its DNA-binding domain Runt, leading to destabilization and dissolution of the DNA-RUNX1 complex.
57. CDKN2A (Cyclin-dependent kinase inhibitor 2A) down-regulates CDK6 by binding.
  Evidence (PMID 8891723; Homo sapiens): The first group, including p16ink4a, p15ink4b,p18ink4cand p19ink4d, is specific for the g1 cdks,cdk4and cdk6, inhibiting the kinase activity of cyclin d/cdk4-cdk6 complexes on prb.

Genes: CCNA1, CDK6, CDKN2A, CEBPA, CTNNB1, DNMT3A, DOT1L, FOS, HOXA9, JAK2, JUN, KIT, MECOM, MEN1, NPM1, NRAS, PIK3CA, PIK3R1, PTEN, RUNX1, STAT5A, TP53, WT1

Pathway: Onco-fusion proteins in AML
SIGNOR pathway: SIGNOR-AML-FusionProteins